Relations of Homo sapiens RGMB-AS1 in Comparative Toxicogenomics Database, through Pathway Commons

RGMB-AS1 is affected by (+)-catechin [PMID 24763279]; Lactic Acid [PMID 30851411].